Organism: Pseudomonas aeruginosa PAO1
Source: PAMDB

## Proteins
3-ketoacyl-CoA thiolase (fadA, PA3013); Fatty acid oxidation complex subunit alpha (fadB, PA3014)

## Metabolites
Coenzyme A; NADH; Water; Lauroyl-CoA; (S)-Hydroxydecanoyl-CoA; 3-Oxodecanoyl-CoA; (2E)-Decenoyl-CoA; Decanoyl-CoA; Adenosine monophosphate; Hydrogen Ion; Adenosine triphosphate; NAD; Acetyl-CoA

Pathway: fatty acid oxidation (Decanoate)